Cinnamtannin B1
KEGG compound C17631

Properties
Formula: C45H36O18
Exact mass: 864.1902
Mol weight: 864.7565

Cross-references
PubChem: 96023975
ChEBI: 69304
KNApSAcK: C00009291
PDB-CCD: UFK[PDBj]
NIKKAJI: J1.348.198I
